Structures and main metabolic pathways of 20(S)-ginsenoside Rb1, 20(S)- ginsenoside Rg1, and 20(S)- ginsenoside Rg3
Ginseng ginsenoside pharmacology in the nervous system: involvement in the regulation of ion channels and receptors. Seung-Yeol Nah. Front Physiol. 2014;5:98. PMC3958645, F1

Structures and main metabolic pathways of 20(S)-ginsenoside Rb1, 20(S)- ginsenoside Rg1, and 20(S)- ginsenoside Rg3. Ginsenosides are known to be metabolized by human intestinal microflora. This scheme represents the structures and proposed metabolic pathways of 20(S)-ginsenoside Rb1, 20(S)-ginsenoside Rg1, and 20(S)-ginsenoside Rg3. Bold arrow: main pathway. Dotted arrow: minor or weak pathway. Adapted from Nah et al. ().
